Organism: Saccharomyces cerevisiae S288C
Source: Saccharomyces Genome Database

Targets (11):
- YCR013C: microarray RNA expression level
- HSP30 (YCR021C), Hsp30p: microarray RNA expression level
- LRP1 (YHR081W), Lrp1p: microarray RNA expression level
- HXT9 (YJL219W), hexose transporter HXT9: microarray RNA expression level
- YKL083W: microarray RNA expression level
- CWP1 (YKL096W), Cwp1p: microarray RNA expression level
- TSL1 (YML100W), trehalose 6-phosphate synthase/phosphatase complex subunit: microarray RNA expression level
- ARG1 (YOL058W), argininosuccinate synthase: microarray RNA expression level
- ALE1 (YOR175C), lysophospholipid acyltransferase: microarray RNA expression level
- RRP36 (YOR287C), rRNA-processing protein RRP36: microarray RNA expression level
- MRX11 (YPL041C), Mrx11p: microarray RNA expression level

Regulator: SSN3
Regulator gene: YPL042C, cyclin-dependent serine/threonine protein kinase SSN3
